yvyD
Bacillus subtilis 168, DBTBS 4.1

Genes
Genes Synonyms Direction Genome position Function COG ID
yvyD yviI - 3631003..3631572 COG1544J

Operon evidence: Northern blotting (0.6 kb transcript)
Reference: Drzewiecki K, et al. (1998), Chen L & Helmann JD (1994)

Promoters

Binding factor Regulation Location Absolute position Binding seq.(cis-element) Experimental evidence
SigB Promoter -42:+7 3631602..3631650 GATTTATGTTTCAGCAGGAATTGTAAAGGGTAAAAGAGAAATAGATACA Drzewiecki K, et al. (1998): PE NB DB
Eymann C & Hecker M (2001): PE
SigH Promoter -39:+5 3631596..3631639 CAGCAGGAATTGTAAAGGGTAAAAGAGAAATAGATACATATCCT Drzewiecki K, et al. (1998): PE NB DB
Eymann C, et al. (2001): PE
Spo0A ND ND ND ND Molle V, et al. (2003): GS CH

Terminator

Terminator sequence Absolute position Position from stop codon Free energy [kcal/mol] Downstream of
AGAAGCCTTCCGTGATGTCCGCGGAAGGTTTTTGTTTTTCTTA
     >>>>>>>>>     <<<<<<<<<
3630970..3630992
11..33
-15.7
yvyD
